Organism: Bos taurus
Type: enzyme
EC: 3.1.3.48
General function: Signal transduction mechanisms
Specific function: Protein tyrosine phosphatase which stimulates progression from G1 into S phase during mitosis. Enhances cell proliferation, cell motility and invasive activity, and promotes cancer metastasis. May be involved in the progression of cardiac hypertrophy by inhibiting intracellular calcium mobilization in response to angiotensin II (By similarity).

Associated metabolites
L-Tyrosine; Sodium; Angiotensin II

Protein: Protein tyrosine phosphatase type IVA 3 (gene PTP4A3, UniProt A2VDT1, BMDBP01006)